Category: NF-kappa-B inhibitor
Organism: Homo sapiens
Source: UniProt family, family

Members (4):
NFKBIA, NFKBIB, NFKBID, NFKBIE